ECM15 (SGD:S000000097)
GO-CAM causal activity model. Organism: Saccharomyces cerevisiae S288C.

Annotated activities:
- ECM15 has no recorded molecular function [no data found: GO_REF:0000015]
- ECM15 has no recorded biological process [no data found: GO_REF:0000015]
Other statements:
- ECM15 (located in cytoplasm) [high throughput direct assay: PMID 14562095]
- ECM15 (located in cytosol) [high throughput direct assay: PMID 26928762]
- ECM15 (located in nucleus) [high throughput direct assay: PMID 14562095]